Carbonyl Cyanide p-Trifluoromethoxyphenylhydrazone
organism not stated, Comparative Toxicogenomics Database, MeSH D002259

Effects on cell and tissue processes:
- Carbonyl Cyanide p-Trifluoromethoxyphenylhydrazone results in increased aerobic respiration, in Thymocytes (PMID 4033446)
